Organism: Neisseria meningitidis serogroup C (strain 053442)

Member: Phospho-N-acetylmuramoyl-pentapeptide-transferase, gene mraY (NMCC_1726), UniProt A9M2H7, EC 2.7.8.13
  UDP-N-acetyl-alpha-D-muramoyl-L-alanyl-gamma-D-glutamyl-meso-2,6-diaminopimeloyl-D-alanyl-D-alanine + di-trans,octa-cis-undecaprenyl phosphate = di-trans,octa-cis-undecaprenyl diphospho-N-acetyl-alpha-D-muramoyl-L-alanyl-D-glutamyl-meso-2,6-diaminopimeloyl-D-alanyl-D-alanine + UMP [RHEA:28386]
  Cofactors: Mg(2+)
  Location: Cell inner membrane; Multi-pass membrane protein
  Evidence for the pathway: by sequence model
Member: Biosynthetic peptidoglycan transglycosylase, gene mtgA (NMCC_1784), UniProt A9M2N3, EC 2.4.99.28
  [GlcNAc-(1->4)-Mur2Ac(oyl-L-Ala-gamma-D-Glu-L-Lys-D-Ala-D-Ala)](n)-di-trans,octa-cis-undecaprenyl diphosphate + beta-D-GlcNAc-(1->4)-Mur2Ac(oyl-L-Ala-gamma-D-Glu-L-Lys-D-Ala-D-Ala)-di-trans,octa-cis-undecaprenyl diphosphate = [GlcNAc-(1->4)-Mur2Ac(oyl-L-Ala-gamma-D-Glu-L-Lys-D-Ala-D-Ala)](n+1)-di-trans,octa-cis-undecaprenyl diphosphate + di-trans,octa-cis-undecaprenyl diphosphate + H(+) [RHEA:23708]
  Location: Cell inner membrane; Single-pass membrane protein
  Function: Peptidoglycan polymerase that catalyzes glycan chain elongation from lipid-linked precursors.
  Evidence for the pathway: by sequence model
Member: UDP-N-acetylglucosamine 1-carboxyvinyltransferase, gene murA (NMCC_0012), UniProt A9LZI5, EC 2.5.1.7
  phosphoenolpyruvate + UDP-N-acetyl-alpha-D-glucosamine = UDP-N-acetyl-3-O-(1-carboxyvinyl)-alpha-D-glucosamine + phosphate [RHEA:18681]
  Location: Cytoplasm
  Evidence for the pathway: by sequence model
Member: UDP-N-acetylenolpyruvoylglucosamine reductase, gene murB (NMCC_0775), UniProt A9M3P3, EC 1.3.1.98
  UDP-N-acetyl-alpha-D-muramate + NADP(+) = UDP-N-acetyl-3-O-(1-carboxyvinyl)-alpha-D-glucosamine + NADPH + H(+) [RHEA:12248]
  Cofactors: FAD
  Location: Cytoplasm
  Function: Cell wall formation.
  Evidence for the pathway: by sequence model
Member: UDP-N-acetylmuramate--L-alanine ligase, gene murC (NMCC_1721), UniProt A9M2H2, EC 6.3.2.8
  UDP-N-acetyl-alpha-D-muramate + L-alanine + ATP = UDP-N-acetyl-alpha-D-muramoyl-L-alanine + ADP + phosphate + H(+) [RHEA:23372]
  Location: Cytoplasm
  Function: Cell wall formation.
  Evidence for the pathway: by sequence model
Member: UDP-N-acetylmuramoylalanine--D-glutamate ligase, gene murD (NMCC_1724), UniProt A9M2H5, EC 6.3.2.9
  UDP-N-acetyl-alpha-D-muramoyl-L-alanine + D-glutamate + ATP = UDP-N-acetyl-alpha-D-muramoyl-L-alanyl-D-glutamate + ADP + phosphate + H(+) [RHEA:16429]
  Location: Cytoplasm
  Evidence for the pathway: by sequence model
Member: UDP-N-acetylglucosamine--N-acetylmuramyl-(pentapeptide) pyrophosphoryl-undecaprenol N-acetylglucosamine transferase, gene murG (NMCC_1722), UniProt A9M2H3, EC 2.4.1.227
  di-trans,octa-cis-undecaprenyl diphospho-N-acetyl-alpha-D-muramoyl-L-alanyl-D-glutamyl-meso-2,6-diaminopimeloyl-D-alanyl-D-alanine + UDP-N-acetyl-alpha-D-glucosamine = di-trans,octa-cis-undecaprenyl diphospho-[N-acetyl-alpha-D-glucosaminyl-(1->4)]-N-acetyl-alpha-D-muramoyl-L-alanyl-D-glutamyl-meso-2,6-diaminopimeloyl-D-alanyl-D-alanine + UDP + H(+) [RHEA:31227]
  Location: Cell inner membrane; Peripheral membrane protein; Cytoplasmic side
  Function: Cell wall formation. Catalyzes the transfer of a GlcNAc subunit on undecaprenyl-pyrophosphoryl-MurNAc-pentapeptide (lipid intermediate I) to form undecaprenyl-pyrophosphoryl-MurNAc-(pentapeptide)GlcNAc (lipid intermediate II).
  Evidence for the pathway: by sequence model

Pathway: peptidoglycan biosynthesis (cell wall biogenesis) in Neisseria meningitidis serogroup C (strain 053442).
